Regulation of motor neuron migration enabled by dpysl2b Drer
Organism: Danio rerio
Type: Gene Ontology causal activity model

Activities:
1. activity of dpysl2b [PMID 33336710]
   is causally upstream of or within regulation of motor neuron migration [PMID 33336710]
Other statements:
- dpysl2b
- molecular_function
- regulation of motor neuron migration

Gene products: dpysl2b